Reaction: H+ + NADPH + trans-Hex-2-enoyl-CoA <-> NADP+ + Hexanoyl-CoA (SABIO-RK)
Pathways: Fatty acid elongation; Fatty acid metabolism; Metabolic pathways
KEGG Reaction: R06985
MetaNetX Reaction: MNXR149721
Rhea Reaction: 44959

Homo sapiens: enoyl-[acyl-carrier-protein] reductase (NADPH) (EC 1.3.1.104), MECR (Q9BV79). Source: Structural enzymological studies of 2-enoyl thioester reductase of the human mitochondrial FAS II pathway: new insights into its substrate recognition properties (PMID 18479707).
  NADPH + trans-Hex-2-enoyl-CoA + H+ => Hexanoyl-CoA + NADP+; rate law Michaelis-Menten; recombinant; pH 7.5, 22 °C; Km(trans-Hex-2-enoyl-CoA) 6.35e-05 ± 2.5e-06 M, concentration(unknown compound) 0.0027 mg/ml, concentration(trans-Hex-2-enoyl-CoA) 1.25e-06 to 0.0002 M, concentration(NADPH) 0.000125 M, kcat 2.2 ± 0.04 s^-1, kcat/Km(trans-Hex-2-enoyl-CoA) 4e+04 M^-1 s^-1
Homo sapiens: trans-2-enoyl-CoA reductase (NADPH) (EC 1.3.1.38).
  NADPH + trans-Hex-2-enoyl-CoA + H+ => NADP+ + Hexanoyl-CoA; rate law Michaelis-Menten; recombinant; pH 7.5, 22 °C; Km(trans-Hex-2-enoyl-CoA) 3.7e-05 ± 5.4e-06 M, kcat/Km(trans-Hex-2-enoyl-CoA) 1.44e+04 M^-1 s^-1, concentration(NADPH) 0.000125 M, kcat 0.53 ± 0.03 s^-1, concentration(trans-Hex-2-enoyl-CoA) 1.25e-06 to 0.0002 M
Rattus norvegicus: trans-2-enoyl-CoA reductase (NADPH) (EC 1.3.1.38). Source: Biochemical properties of short- and long-chain rat liver microsomal trans-2-enoyl coenzyme A reductase (PMID 6416174).
  NADPH + H+ + trans-Hex-2-enoyl-CoA => NADP+ + Hexanoyl-CoA; tissue liver; rate law Michaelis-Menten; pH 7.4, 37 °C; concentration(trans-Hex-2-enoyl-CoA) 5e-06 to 0.0002 M, Vmax 1.083e-06 mol s^-1 g^-1, Km(trans-Hex-2-enoyl-CoA) 2.5e-05 M, concentration(NADPH) 0.0005 M
  NADPH + trans-Hex-2-enoyl-CoA + H+ => Hexanoyl-CoA + NADP+; tissue liver; rate law Michaelis-Menten; pH 7.4, 37 °C; concentration(NADPH) 0 to 0.0005 M, Vmax 1.083e-06 mol s^-1 g^-1, Km(NADPH) 5e-05 M